Pathway figure: Pathogenesis of glaucoma: Extracellular matrix dysfunction in the trabecular meshwork-A review
Paper: Pathogenesis of glaucoma: Extracellular matrix dysfunction in the trabecular meshwork-A review. Kate E. Keller, et al. Clin Exp Ophthalmol. ;50(2):163-182. PMC9199435, F3

Caption: Hypothetical scenario how conformation of fibronectin (FN) fibrils affect integrin signalling. (A) The α5β1 integrin can recognise its binding motif in a highly coiled FN fibril, which activates a GTPase signalling pathway that controls ECM formation and phagocytosis. (B) If the fibril is stretched, the α5β1 integrin binding motif in the fibril is conformationally altered preventing the α5β1 integrin from binding FN. The stretching of the fibril, however, reveals a binding motif for the αvβ3 integrin. Activation of the αvβ3 integrin alters the GTPase signalling pathway that controls ECM formation and phagocytosis
